Curated chemical-gene interactions, Comparative Toxicogenomics Database
Organism: organism not stated

The compound binds to protein:
- RARA, RARB, RXRA, RXRB, RXRG (PMID 9144408)

The compound results in increased expression of mRNA:
- ACTA2, MYH11 (PMID 16224062)

The compound results in decreased expression of mRNA:
- KLF5, PDGFA (PMID 16224062)

The compound results in decreased activity of:
- KLF5 (PMID 16224062)

The compound results in increased activity of protein:
- RARA (PMID 27737899)

Interactions in context:
- the compound binds to and affects the activity of RARA protein (PMID 16982755)
- the compound binds to and results in increased activity of RARA protein (PMID 16819260)
- the compound binds to and results in increased activity of RARB protein (PMID 16819260)

Compound: tamibarotene (MeSH C061133)
